# (Gal)3 (GlcNAc)3 (LFuc)2
KEGG glycan G05134

Properties:
Mass: 1406.3
Composition: (Gal)3 (GlcNAc)3 (LFuc)2

Cross-references:
CCSD
GlyTouCan: G53791YN
JCGGDB: JCGG-STR011444
